ME2 (Homo sapiens): relations recorded in Comparative Toxicogenomics Database
This database curates links between chemicals and genes. Its gene-to-gene pairs are inferred by rule, often only because both genes are linked to the same chemical, so the cited papers may not show a direct effect.

ME2 has its expression controlled by NOG [PMID 27188386].
ME2 is affected by 2-methylcholine [PMID 21179406]; Bisphenol B [PMID 34186270]; N(alpha)-methyl-L-tryptophan [PMID 31054353]; Resveratrol [PMID 23557933]; acrolein [PMID 32699268]; acrylamide [PMID 28959563, 32763439]; aflatoxin B1 [PMID 27153756]; all-trans-retinoic acid [PMID 21934132]; alpha-pinene [PMID 32699268]; aristolochic acid A [PMID 33212167]; atrazine [PMID 22378314]; benzo[a]pyrene [PMID 22300585, 26238291]; benzo[a]pyrene diol epoxide I [PMID 20018196]; bilirubin IXalpha [PMID 20196124]; bisphenol A [PMID 34186270, 37567409]; cyclosporin A [PMID 20106945, 25562108]; deguelin [PMID 33512557]; dorsomorphin [PMID 27188386]; doxorubicin [PMID 29803840]; ethyl methanesulfonate [PMID 23649840]; formaldehyde [PMID 23649840]; gallic acid [PMID 34408198]; hydralazine [PMID 17183730]; ivermectin [PMID 32959892]; methyl methanesulfonate [PMID 23649840].
ME2 is affected by nickel atom [PMID 24768652, 25583101]; ozone [PMID 32699268]; paracetamol [PMID 25704631, 26690555, 33387578]; perfluorooctanoic acid [PMID 26879310]; phenylmercury acetate [PMID 27188386]; picoxystrobin [PMID 33512557]; quercetin [PMID 21632981]; sunitinib [PMID 31533062]; tris(2-butoxyethyl) phosphate [PMID 29024780]; valproic acid [PMID 17183730, 23179753, 25979313, 29154799]; volatile organic compound [PMID 32699268].